Left side:
- thiamine diphosphate [thiamine(1+) diphosphate(3−)]: CHEBI:58937; formula C12H16N4O7P2S, charge -2; SMILES Cc1ncc(C[n+]2csc(CCOP(=O)([O-])OP(=O)([O-])[O-])c2C)c(N)n1
- H2O [water]: CHEBI:15377; formula H2O, charge 0; SMILES O
Right side:
- thiamine phosphate [thiamine(1+) monophosphate(2−)]: CHEBI:37575; formula C12H16N4O4PS, charge -1; SMILES Cc1ncc(C[n+]2csc(CCOP(=O)([O-])[O-])c2C)c(N)n1
- phosphate [hydrogenphosphate]: CHEBI:43474; formula HO4P, charge -2; SMILES O=P([O-])([O-])O
- H(+) [hydron]: CHEBI:15378; formula H, charge 1; SMILES [H+]
Reaction SMILES (left to right): CC1=NC(N)=C(C[N+]2=CSC(CCOP(=O)([O-])OP(=O)([O-])[O-])=C2C)C=N1.[H]O[H]>>CC1=NC(N)=C(C[N+]2=CSC(CCOP(=O)([O-])[O-])=C2C)C=N1.O=P([O-])([O-])O.[H+]
Status: approved, chemically balanced.

Enzymes curated in Swiss-Prot (1 proteins, 1 organisms):
- Escherichia coli (strain K12): nudJ, Phosphatase NudJ (P0AEI6; experimental; PMID:15292217)

Literature: PMID:15292217, PMID:2407294

These participants make up RHEA:27998: thiamine diphosphate + H2O = thiamine phosphate + phosphate + H(+)
Gene Ontology function: GO:0004787 thiamine diphosphate phosphatase activity
Cross-references: KEGG R00615; EcoCyc RXN0-3542; MetaCyc RXN0-3542
